Pathway figure: Axon Regeneration Is Regulated by Ets–C/EBP Transcription Complexes Generated by Activation of the cAMP/Ca2+ Signaling Pathways
Paper: Axon Regeneration Is Regulated by Ets–C/EBP Transcription Complexes Generated by Activation of the cAMP/Ca2+ Signaling Pathways. Chun Li, et al. PLoS Genet. 2015 Oct;11(10):e1005603. PMC4618690, Fig 8

Caption: . Schematic model for the regulation of JNK MAPK pathway by Ca2+–p38 MAPK and cAMP signaling pathways in axon regeneration.
